Pathway figure: Metabolic pathways for synthesis of biodiesel
Paper: Microbial production of fatty acid-derived fuels and chemicals. Rebecca M Lennen, et al. Curr Opin Biotechnol. ;24(6):10.1016/j.copbio.2013.02.028. PMC3834110, F2

Caption: Metabolic pathways for synthesis of biodiesel. Microbes use sugars and other renewable feedstocks to produce a wide range of metabolites including ethanol, S-adenosylmethionine (SAM), and fatty acids. Fatty acid metabolism is used to produce long chain acyl-ACP thioesters where typically R = C15H31–C17H35. These acyl-chains which are natively incorporated into membrane lipids can be hydrolyzed by thioesterases (TE) to produce free fatty acids (FFAs). FFAs are the substrate of fatty acid O-methyltransferase (FAMT) which adds a methyl group from SAM to yield fatty acid methyl esters (FAME). Alternatively, FFA can be activated to acyl-CoA thioesters by acyl-CoA synthetases (ACoA Syn). These thioesters can be broken down for energy by the β-oxidation (β-ox) pathway that is often disrupted in engineered strains. Acyl-CoAs can be transesterified by wax ester synthase/acyl-CoA:diacylglycerol acyltransferases (WS/DGAT) using ethanol to yield fatty acid ethyl-esters FAEE. The by-products (e.g. CoA and S-adenosyl-homocysteine) are recycled by additional pathways in the cell.
